1-methylimidazole
Mus musculus, Comparative Toxicogenomics Database, MeSH C018100

1-methylimidazole results in decreased activity of protein:
- Gad1 (PMID 19730755)
